Organism: Homo sapiens

Steps in order:

(1) ethanol + NADPH + oxygen + H+ → acetaldehyde + NADP+ + 2 H2O
Inputs: NADPH + ethanol + O2 + H+
Outputs: NADP+ + 2 H2O + acetaldehyde
Location: cytosol
Catalysed by: CYTOCHROME P450 2 (HS15570-MONOMER) | CYTOCHROME P450 2 (CYP2G1P) | cytochrome p450 (HS14848-MONOMER) | cytochrome p450 | CYTOCHROME P450 2 (HS14261-MONOMER) | cytochrome p450 (HS15973-MONOMER) | MEOS (CYP2E1) [endoplasmic reticulum membrane] | CYTOCHROME P450 2 (HS15568-MONOMER) | CYTOCHROME P450 2 (HS15567-MONOMER) | CYTOCHROME P450 2 (HS17052-MONOMER)
References, PMID: 8627510
Followed by: step 2

(2) acetaldehyde + NAD+ + H2O → acetate + NADH + 2 H+
Inputs: H2O + NAD+ + acetaldehyde
Outputs: acetate + NADH + 2 H+
Location: cytosol
Catalysed by: ALDHI | Fatty aldehyde dehydrogenase (ALDH3A2) [membrane] (EC 1.2.1.3)
Where:
  ALDHI = complex of 4 mitochondrial aldehyde dehydrogenase subunit (ALDH2)
References, PMID: 10631996
Followed by: step 3

(3) acetate + ATP + coenzyme A → acetyl-CoA + AMP + diphosphate
Inputs: acetate + ATP + coenzyme A
Outputs: diphosphate + acetyl-CoA + AMP
Location: cytosol
Catalysed by: Acyl-CoA synthetase short-chain family member 3, mitochondrial (ACSS3) [cytoplasm] | Acetyl-coenzyme A synthetase 2-like, mitochondrial (ACSS1) [mitochondrion] | ACS (ACSS2); inhibited by acetoacetate; inhibited by propanoate | ACS (ACSS2) (EC 6.2.1.1)
References, PMID: 10843999

Members (15): ACSS1, ACSS2, ACSS3, ALDH2, ALDH3A2, CYP2E1, CYP2G1P, HS14261-MONOMER, HS14848-MONOMER, HS15567-MONOMER, HS15568-MONOMER, HS15570-MONOMER, HS15973-MONOMER, HS17052-MONOMER, cytochrome p450

These steps make up the pathway: oxidative ethanol degradation III
HumanCyc (Pathway Commons 12) PWY66-161

This ethanol degradation pathway begins with conversion of ethanol to acetaldehyde by the endoplasmic reticulum (ER) Microsomal Ethanol Oxidising System (MEOS) ( page 90). This ER system is also known as cytochrome P-450 2E1. The resulting acetaldehyde leaves the ER to the cytoplasm and then passes into the mitochondrial compartment where it is converted to acetate (by mitochondrial aldehyde dehydrogenase). Should acetate be activated to acetyl-CoA within the liver, it would not be oxidized by the Krebs cycle because of the prevailing high ratio of NADH + H / NAD+ within the liver mitochondrial matrix. Consequently, acetate leaves the mitochondrial compartment and the hepatocyte to be metabolised by extra-hepatic tissues. Extrahepatic tissues take up acetate where it is converted to acetyl-CoA (PMID 11420176). Four distinct human ethanol degradation pathways have been described - three oxidative pathways and one nonoxidative pathway. All oxidative pathways mediate the oxidation of ethanol to acetaldehye which is then oxidized to acetate for subsequent extra-hepatic activation to acetyl-CoA (PMID 11420176). Oxidative pathways are differentiated based on the enzyme/mechanism by which ethanol is oxidized to acetaldehyde. The present pathway utilizes the endoplasmic reticulum MEOS also known as cytochrome P-450 2E1 with the other two oxidative pathways utilizing cytoplasmic alcohol dehydrogenase and peroxisomal catalase, respectively. The nonoxidative pathway is less well characterized but produces fatty acid ethyl esters (FAEEs) as primary end products (PMID 12456329). Oxidative and nonoxidative pathways have been demonstrated in a range of tissues including gastric, pancreatic, hepatic and lung. Inhibition of oxidative ethanol degradation pathways raises both hepatic and pancreatic FAEE levels demonstrating that oxidative and nonoxidative pathways are alternative metabolically linked pathways. Pancreatic ethanol metabolism occurs predominantly by the nonoxidative pathway but oxidative routes to acetaldehyde have also been demonstrated in the pancreas - the cytochrome P450 2E1 & alcohol dehydrogenase pathways (PMID 12870777). Ethanol metabolism occurs predominantly in the liver and the resulting oxidative metabolite acetaldehyde is thought to play a role in alcohol induced liver injury. Additionally, there is now solid evidence that FAEEs also play a role in alcoholic pancreatitis (PMID 12065293). Blood and organ levels of FAEEs are raised by ethanol consumption with the highest concentration observed in the pancreas. FAEE generation from ethanol is greater in the pancreas than in any other organ suggesting that the pancreatic pathway contributes to raised blood and organ FAEE levels (PMID 12065293). Under conditions of acute ethanol consumption, the majority of ethanol is degraded by the hepatic oxidative pathways predominantly the alcohol dehydrogenase mediated pathway. However, under conditions of chronic ethanol consumption, hepatic MEOS activity and nonoxidative pathways are induced and quantitatively make a greater contribution to ethanol catabolism. The stimulatory effect of ethanol on Cytochrome P450 2E1 levels results in increased oxygen consumption, production of excess free radicals and increased metabolism of ethanol, vitamin A and testosterone - the chronic effects of which contribute to depletion of antioxidative activity. Antioxidative deficiency (glutathione, vitamin E, phosphatidylcholine) and excess free radicals are believed to subsequently contribute to the progression of alcoholic liver disease (PMID 12901271). Polymorphic loci for genes encoding enzymes of ethanol degradation pathways have been identified and resulting variant isoenzymes characterized and found to exhibit distinct kinetic properties. Indeed, genetically determined differences in ethanol metabolism may, in part, account for the variability of individual susceptibility to the physical complications of alcohol abuse (PMID 3519419).